Organism: Pongo abelii (Sumatran orangutan) (Pongo pygmaeus abelii)

Member: 2-oxoadipate dehydrogenase complex component E1, gene DHTKD1, UniProt Q5R7H0, EC 1.2.4.-
  N(6)-[(R)-lipoyl]-L-lysyl-[protein] + 2-oxoadipate + H(+) => N(6)-[(R)-S(8)-glutaryldihydrolipoyl]-L-lysyl-[protein] + CO2 [RHEA:69576]
  Cofactors: thiamine diphosphate
  Location: Mitochondrion
  Function: 2-oxoadipate dehydrogenase (E1a) component of the 2-oxoadipate dehydrogenase complex (OADHC). Participates in the first step, rate limiting for the overall conversion of 2-oxoadipate (alpha-ketoadipate) to glutaryl-CoA and CO(2) catalyzed by the whole OADHC. Catalyzes the irreversible decarboxylation of 2-oxoadipate via the thiamine diphosphate (ThDP) cofactor and subsequent transfer of the decarboxylated acyl intermediate on an oxidized dihydrolipoyl group that is covalently amidated to the E2 enzyme (dihydrolipoyllysine-residue succinyltransferase or DLST). Can catalyze the decarboxylation of 2-oxoglutarate in vitro, but at a much lower rate than 2-oxoadipate. Responsible for the last step of L-lysine, L-hydroxylysine and L-tryptophan catabolism with the common product being 2-oxoadipate.
  Evidence for the pathway: by similarity
Member: Serine hydroxymethyltransferase, cytosolic, gene SHMT1, UniProt Q5RFK5, EC 2.1.2.1
  (6R)-5,10-methylene-5,6,7,8-tetrahydrofolate + glycine + H2O <=> (6S)-5,6,7,8-tetrahydrofolate + L-serine [RHEA:15481]
  L-allo-threonine => acetaldehyde + glycine [RHEA:26209]
  L-threonine => acetaldehyde + glycine [RHEA:19625]
  (3S)-3-hydroxy-N(6),N(6),N(6)-trimethyl-L-lysine => 4-(trimethylamino)butanal + glycine [RHEA:79695]
  L-threo-3-phenylserine => benzaldehyde + glycine [RHEA:21712]
  (6R)-5,10-methenyltetrahydrofolate + H2O => (6S)-5-formyl-5,6,7,8-tetrahydrofolate + H(+) [RHEA:34767]
  Cofactors: pyridoxal 5'-phosphate
  Location: Cytoplasm. Nucleus
  Evidence for the pathway: by similarity

Pathway: Amino-acid degradation in Pongo abelii (Sumatran orangutan) (Pongo pygmaeus abelii).
